# References for The Vitamin 13 Copper metal-Organic Contraceptive (VB13-COC) Family (TC 1.D.268)

Su, Z., J. Wang, C. Yao, X. Chen, B. He, X. Xu, X. Xu, and Y. Zheng. (2025). Design of low-dose, non-hormonal female contraceptives targeting trophoblast cells using vitamin B13 copper metal-organic frameworks. Acta Biomater. [Epub: Ahead of Print]